Ywhae (MGI:MGI:894689)
Organism: Mus musculus
Type: Gene Ontology causal activity model

Annotated activities:
- Ywhae acts causally upstream of or within protein targeting [direct assay: PMID 12446771]
- Ywhae acts causally upstream of or within hippocampus development (results in development of brain) [mutant phenotype: PMID 12796778]
- Ywhae acts causally upstream of or within cerebral cortex development (results in development of cerebral cortex) [mutant phenotype: PMID 12796778]
- Ywhae acts causally upstream of or within neuron migration [mutant phenotype: PMID 12796778]
- Ywhae has protein binding; input Rabl2; occurs in testis [physical interaction: PMID 23055941]
- Ywhae has protein binding; input Dusp6 [physical interaction: PMID 15284227]
- Ywhae has protein binding; input Ndel1 [physical interaction: PMID 12796778]
- Ywhae has protein domain specific binding [direct assay: PMID 12446771]
- Ywhae has protein phosphatase binding; input PR:000045550 [physical interaction: PMID 23326474]
- Ywhae has protein phosphatase inhibitor activity [direct assay: PMID 12796778]
Other statements:
- Ywhae (located in cytoplasm (part of oocyte)) [direct assay: PMID 23326474]
- Ywhae (located in mitochondrion (part of brain)) [high throughput direct assay: PMID 14651853]
- Ywhae (located in mitochondrion (part of liver)) [high throughput direct assay: PMID 14651853]
- Ywhae (located in mitochondrion (part of metanephros)) [high throughput direct assay: PMID 14651853]